Causal activity model. Organism: Mus musculus.

1. activity of Cfap43 [mutant phenotype: PMID 35451961]
   occurs in: sperm [PMID 35451961]
   is causally upstream of or within cell morphogenesis [mutant phenotype: PMID 35451961]
2. activity of Cfap44 [mutant phenotype: PMID 35451961]
   occurs in: sperm [PMID 35451961]
   is causally upstream of or within cell morphogenesis [mutant phenotype: PMID 35451961]
3. activity of Armc2 [genetic interaction: PMID 35451961]
   occurs in: sperm [PMID 35451961]
   is causally upstream of or within cell morphogenesis [genetic interaction: PMID 35451961]
4. activity of Ccdc146 [genetic interaction: PMID 35451961]
   occurs in: sperm [PMID 35451961]
   is causally upstream of or within cell morphogenesis [genetic interaction: PMID 35451961]
5. activity of Cfap43 [genetic interaction: PMID 35451961]
   occurs in: sperm [PMID 35451961]
   is causally upstream of or within nucleus organization [genetic interaction: PMID 35451961]
6. activity of Cfap44 [genetic interaction: PMID 35451961]
   occurs in: sperm [PMID 35451961]
   is causally upstream of or within nucleus organization [genetic interaction: PMID 35451961]
7. activity of Armc2 [genetic interaction: PMID 35451961]
   occurs in: sperm [PMID 35451961]
   is causally upstream of or within nucleus organization [genetic interaction: PMID 35451961]
8. activity of Ccdc146 [genetic interaction: PMID 35451961]
   occurs in: sperm [PMID 35451961]
   is causally upstream of or within nucleus organization [genetic interaction: PMID 35451961]
9. activity of Armc2 [mutant phenotype: PMID 35451961]
   is causally upstream of or within cilium organization [mutant phenotype: PMID 35451961]
10. activity of Ccdc146 [mutant phenotype: PMID 35451961]
   is causally upstream of or within cilium organization [mutant phenotype: PMID 35451961]
11. activity of Cfap43 [mutant phenotype: PMID 35451961]
   is causally upstream of or within cilium organization [mutant phenotype: PMID 35451961]
12. activity of Cfap44 [mutant phenotype: PMID 35451961]
   is causally upstream of or within cilium organization [mutant phenotype: PMID 35451961]
13. activity of Armc2 [genetic interaction: PMID 35451961]
   is causally upstream of or within sperm motility [genetic interaction: PMID 35451961]
14. activity of Ccdc146 [genetic interaction: PMID 35451961]
   is causally upstream of or within sperm motility [genetic interaction: PMID 35451961]
15. activity of Cfap43 [genetic interaction: PMID 35451961]
   is causally upstream of or within sperm motility [genetic interaction: PMID 35451961]
16. activity of Cfap44 [genetic interaction: PMID 35451961]
   is causally upstream of or within sperm motility [genetic interaction: PMID 35451961]
Other statements:
- Cfap43
- Cfap44
- cell morphogenesis
- molecular_function
- sperm

Gene products: Armc2, Ccdc146, Cfap43, Cfap44

Model: Armc2, Ccdc146, Cfap43, Cfap44 mouse PMID:35451961